SHH (Homo sapiens): relations recorded in Comparative Toxicogenomics Database
Pathway Commons computed the links between genes from records about chemicals. Many just mean that two genes share a chemical or a treatment in the cited papers.

SHH changes the state of H2AX [PMID 23861973]; SMAD2 [PMID 33070227]; SMAD3 [PMID 33070227].
SHH controls consumption of Lasiocarpine [PMID 23861973]; aflatoxin B1 [PMID 23861973].
SHH controls expression of ABCG2; ACTA2 [PMID 33070227]; CDH1 [PMID 33070227]; CDH2 [PMID 33070227]; GFRA1 [PMID 17085092]; GLI1 [PMID 17085092, 33070227]; GLI2 [PMID 33070227]; MNX1 [PMID 17109623]; NEFL [PMID 17085092]; NEFM [PMID 17085092]; NR4A2 [PMID 17085092]; NTRK1 [PMID 17085092]; NTRK2 [PMID 17085092]; NTRK3 [PMID 17085092]; PTCH1 [PMID 17085092, 33070227]; RBFOX3 [PMID 17085092]; SMO [PMID 33070227]; SNAI1 [PMID 33070227]; SYP [PMID 17085092]; TGFB1 [PMID 33070227]; TH [PMID 17085092]; VEGFA [PMID 27481074]; VIM [PMID 33070227].
SHH has its expression controlled by AGT; DUXAP10 [PMID 34373904]; MEG3 [PMID 34608745].
SHH is affected by 17beta-estradiol [PMID 20434536, 20660070]; 5-fluorouracil [PMID 18776995]; Arsenic Trioxide [PMID 23861973]; Cyclopamine [PMID 20395211, 20434536, 27481074, 31642701]; Nor-9-carboxy-delta9-THC [PMID 30521419]; Resveratrol [PMID 23224687, 23557933]; S-(1,2-dichlorovinyl)-L-cysteine [PMID 35811015]; U0126 [PMID 20660070]; actinomycin D [PMID 21625222]; benzo[a]pyrene [PMID 27901495]; bexarotene [PMID 26096596]; bisphenol A [PMID 29307715]; cadmium atom [PMID 34373904]; captopril [PMID 31181250]; chromium(6+) [PMID 28596144]; cisplatin [PMID 27392435]; folic acid [PMID 21867686, 25006883]; gemcitabine [PMID 20103597]; goralatide [PMID 31181250]; ipriflavone [PMID 20434536]; isotretinoin [PMID 26096596]; lipopolysaccharide [PMID 35811015]; melittin [PMID 26189965]; paracetamol [PMID 21420995, 29067470]; perfluorooctanoic acid [PMID 25868421].
SHH is affected by piperonyl butoxide [PMID 31642701]; progesterone [PMID 20660070]; quercetin [PMID 33070227]; silicon dioxide [PMID 25895662]; sodium arsenite [PMID 20056578, 28589171]; tofacitinib [PMID 25487280]; tolnaftate [PMID 20434536]; triptonide [PMID 30610878]; urethane [PMID 28818685]; valproic acid [PMID 29154799].